transcription initiation factor TFIID subunit 13
KEGG ortholog K03127
Symbol: TAF13

[Pathways]
  Basal transcription factors (map03022)

[Diseases]
  Autosomal recessive intellectual developmental disorder (H00768)

[Functional classification]
  KEGG Orthology (KO) > Brite Hierarchies > Protein families: genetic information processing > Transcription machinery
  Transcription machinery > Eukaryotic type > RNA polymerase II system > Basal transcription factors > TFIID

[Genes in model organisms]
  Homo sapiens (human): TAF13
  Mus musculus (house mouse): 118568148, Taf13
  Drosophila melanogaster (fruit fly): Taf13
  Caenorhabditis elegans (nematode): taf-13
  Saccharomyces cerevisiae (budding yeast): TAF13
  Arabidopsis thaliana (thale cress): TAF13
  Rattus norvegicus (rat): Taf13
  Danio rerio (zebrafish): taf13
  Schizosaccharomyces pombe (fission yeast): taf13
  Oryza sativa japonica (Japanese rice): 9268703

[Cross-references]
  GO: 0016251

[References]
  Sanders SL et al. Molecular characterization of Saccharomyces cerevisiae TFIID. Mol Cell Biol 22:6000-13 (2002) doi:10.1128/MCB.22.16.6000-6013.2002
